Proposed model for antigen presentation by astrocytes in the PD brain
Astrocytes have the capacity to act as antigen-presenting cells in the Parkinson’s disease brain. Jinar Rostami, et al. J Neuroinflammation. 2020;17:119. PMC7164247, F8

Proposed model for antigen presentation by astrocytes in the PD brain. Astrocytes ingest large amounts of αSYN-F, which can either enter the endo-lysosomal pathway or be released into the cytosol and processed via the proteasome pathway. Proteosomal digestion of the αSYN-F results in 8–10 aa long fragments that are transported to the ER to encounter MHC-I molecules. The MHC-I/αSYN complexes are then transported to the cell surface to be presented to CD8+ T cells. The αSYN-F that follow endo-lysosomal pathway are fragmented to pieces of 12–24 long aa that meet MHC-II in the late endosomes. Subsequently, The MHC-II/αSYN complexes are transported to the cell surface to be presented to CD4+ T cells. Activation of the CD4+ T cells requires surface expression of CD80 and CD86. Our results demonstrate that these receptors are only present on the human astrocytes that had engulfed αSYN-F.

Automatic matches of the figure's words to Homo sapiens gene names (unchecked): CD4, CD80, CD86, LAMP1
